Glycolysis in Thermococcus sibiricus (strain DSM 12597 / MM 739)

Class: Carbohydrate degradation

Member: ADP-dependent glucose/glucosamine kinase, gene glkA (TSIB_0252), UniProt C6A124, EC 2.7.1.-, 2.7.1.147
  D-glucose + ADP = D-glucose 6-phosphate + AMP + H(+) [RHEA:11460]
  D-glucosamine + ADP = D-glucosamine 6-phosphate + AMP + H(+) [RHEA:62084]
  Cofactors: Mg(2+)
  Location: Cytoplasm
  Function: Catalyzes the ADP-dependent phosphorylation of D-glucose to D-glucose 6-phosphate and glucosamine to glucosamine 6-phosphate.
  Evidence for the pathway: by sequence model

Sub-pathway: pyruvate from D-glyceraldehyde 3-phosphate
Step 1 of 5: Glyceraldehyde-3-phosphate dehydrogenase, gene gap (TSIB_0949), UniProt C6A312, EC 1.2.1.59
  D-glyceraldehyde 3-phosphate + phosphate + NADP(+) = (2R)-3-phospho-glyceroyl phosphate + NADPH + H(+) [RHEA:10296]
  D-glyceraldehyde 3-phosphate + phosphate + NAD(+) = (2R)-3-phospho-glyceroyl phosphate + NADH + H(+) [RHEA:10300]
  Location: Cytoplasm
  Evidence for the pathway: by sequence model
Step 2 of 5: Phosphoglycerate kinase, gene pgk (TSIB_0215), UniProt C6A0Y7, EC 2.7.2.3
  (2R)-3-phosphoglycerate + ATP = (2R)-3-phospho-glyceroyl phosphate + ADP [RHEA:14801]
  Location: Cytoplasm
  Evidence for the pathway: by sequence model
